FAD biosynthesis in Ferroglobus placidus (strain DSM 10642 / AEDII12DO)

Class: Cofactor biosynthesis

Sub-pathway: FAD from FMN
Step 1 of 1: FAD synthase, gene ribL (Ferp_1676), UniProt D3RZA9, EC 2.7.7.2
  FMN + ATP + H(+) = FAD + diphosphate [RHEA:17237]
  Cofactors: a divalent metal cation
  Evidence for the pathway: by sequence model
